2-Dehydro-3-deoxy-D-arabino-heptonate 7-phosphate
KEGG compound C04691
Also called: 3-Deoxy-D-arabino-hept-2-ulosonate 7-phosphate; 3-Deoxy-arabino-heptulonate 7-phosphate; 3-Deoxy-D-arabino-heptulosonic acid 7-phosphate; DAHP; 2-Dahp

Properties:
* Formula: C7H13O10P
* Exact mass: 288.0246
* Mol weight: 288.15

Reactions:
* Phosphoenolpyruvate + D-Erythrose 4-phosphate + H2O <=> 2-Dehydro-3-deoxy-D-arabino-heptonate 7-phosphate + Orthophosphate (R01826, EC 2.5.1.54)
* 2-Dehydro-3-deoxy-D-arabino-heptonate 7-phosphate <=> 3-Dehydroquinate + Orthophosphate (R03083, EC 4.2.3.4)

Pathways:
* Phenylalanine, tyrosine and tryptophan biosynthesis (map00400)
* Biosynthesis of plant hormones (map01070)
* Metabolic pathways (map01100)
* Biosynthesis of secondary metabolites (map01110)
* Biosynthesis of amino acids (map01230)

Modules:
* Shikimate pathway, phosphoenolpyruvate + erythrose-4P => chorismate (M00022)

Cross-references:
* CAS: 2627-73-8
* PubChem: 7271
* ChEBI: 18150
* KNApSAcK: C00007497
* J-GLOBAL: J1.124.411D
